Caption: Impact of the HPA axis, kynurenine pathway, and blood–brain barrier in TRD. Prolonged stress leads to excessive cortisol production, disrupting peripheral kynurenine metabolism to generate excess of neurotoxic metabolite, quin. Imbalanced kynurenine pathway in brain due to activated microglia and subsequent neuroinflammation leads to TRD. Together, these processes create a cycle of impaired neuroplasticity, persistent inflammation, and inadequate antidepressant response. HPA, hypothalamus-pituitary-adrenal; KA, kynurenic acid; QUIN, quinolinic acid; TRD, treatment-resistant depression
Paper: The HPA axis and kynurenine pathway: exploring the role of stress and neuroinflammation in treatment-resistant depression. Madhura M. Bose, et al. Pharmacol Rep. 2025 Nov 19;78(2). PMC12975799, F2
Pathway figure: Impact of the HPA axis, kynurenine pathway, and blood–brain barrier in TRD
